FOXA3 (forkhead box A3)
Homo sapiens, HTRIdb

Content: experimentally verified transcription factor binding to human genes, grouped by technique and paper

Chromatin Immunoprecipitation, PMID 19074951 (1):
- CEBPA (CCAAT enhancer binding protein alpha)
